Compound: Pregnenolone
KEGG compound C01953
Also called: 5-Pregnen-3beta-ol-20-one; 3beta-Hydroxypregn-5-en-20-one

Properties
  Formula: C21H32O2
  Exact mass: 316.2402
  Mol weight: 316.48

Reactions
  Pregnenolone + NAD+ <=> Progesterone + NADH + H+ (R02216, EC 1.1.1.145, 5.3.3.1)
  Cholesterol + 3 Oxygen + 6 H+ + 6 Reduced adrenal ferredoxin <=> 4-Methylpentanal + Pregnenolone + 4 H2O + 6 Oxidized adrenal ferredoxin (R02724, EC 1.14.15.6)
  Pregnenolone + [Reduced NADPH---hemoprotein reductase] + Oxygen <=> 17alpha-Hydroxypregnenolone + [Oxidized NADPH---hemoprotein reductase] + H2O (R03783, EC 1.14.14.19)
  Pregnenolone + [Reduced NADPH---hemoprotein reductase] + Oxygen <=> 21-Hydroxypregnenolone + [Oxidized NADPH---hemoprotein reductase] + H2O (R03784, EC 1.14.14.16)
  20alpha,22beta-Dihydroxycholesterol + Oxygen + 2 Reduced adrenal ferredoxin + 2 H+ <=> 4-Methylpentanal + Pregnenolone + 2 H2O + 2 Oxidized adrenal ferredoxin (R03933, EC 1.14.15.6)
  Pregnenolone + Sulfate <=> 3beta-Hydroxypregn-5-en-20-one sulfate + H2O (R08942, EC 3.1.6.2)
  Pregnenolone + NADPH + H+ + Oxygen <=> 7alpha-Hydroxypregnenolone + NADP+ + H2O (R08943, EC 1.14.14.29)
  Pregnenolone + 3'-Phosphoadenylyl sulfate <=> 3beta-Hydroxypregn-5-en-20-one sulfate + Adenosine 3',5'-bisphosphate (R08978, EC 2.8.2.14, 2.8.2.2)

Pathways
  Steroid hormone biosynthesis (map00140)
  Metabolic pathways (map01100)
  Ovarian steroidogenesis (map04913)
  Aldosterone synthesis and secretion (map04925)
  Cortisol synthesis and secretion (map04927)
  Cushing syndrome (map04934)

Modules
  Steroid hormone biosynthesis, cholesterol => pregnenolone => progesterone (M00107)
  C19/C18-Steroid hormone biosynthesis, pregnenolone => androstenedione => estrone (M00110)
  C19-Steroid hormone biosynthesis, pregnenolone => testosterone => dihydrotestosterone (M00976)
  C19-Steroid hormone biosynthesis (androgen backdoor pathway), pregnenolone => androsterone => dihydrotestosterone (M00977)

Networks
  Steroid hormone biosynthesis (nt06019)
  CRH-ACTH-cortisol signaling (nt06310)
  KISS1-GnRH-LH/FSH-E2 signaling (nt06323)

Classification
  Compounds with biological roles > Steroids > 21-Carbon atoms > Pregnane derivatives
  Compounds with biological roles > Hormones and transmitters > Steroid hormones > Progestagens
  Lipids > ST  Sterol lipids > ST02 Steroids > ST0203 C21 steroids (gluco/mineralocorticoids, progestogins) and derivatives

Comment
  Same as: D00143

Cross-references
  CAS: 145-13-1
  PubChem: 5056
  ChEBI: 16581
  LIPIDMAPS: LMST02030088
  KNApSAcK: C00047082 C00049664
  PDB-CCD: PLO[PDBj]
  J-GLOBAL: J11.381F
